maltol
organism not stated, Comparative Toxicogenomics Database, MeSH C008316

Interactions in context:
- maltol binds to and results in decreased activity of MMP1 protein (PMID 16522091)
- maltol analog binds to and results in decreased activity of MMP3 protein (PMID 15237990)
- maltol binds to and results in decreased activity of MMP3 protein (PMID 16522091)
